PDGFRA+ Interstitial Cells are Effector Cells of PACAP Signaling in Mouse and Human Colon
PDGFRα+ Interstitial Cells are Effector Cells of PACAP Signaling in Mouse and Human Colon. Masaaki Kurahashi, et al. Cell Mol Gastroenterol Hepatol. 2022;14(2):357-373. PMC9250024, F10

Schematic diagram of PACAP signaling based on this study. PAC1R is expressed predominantly and plentifully in PIC. PACAP from enteric nerve fibers bind to PAC1R in PICs, opens SK3 through increasing intracellular [Ca2+] by IP3 in PIC and hyperpolarize (Hyperpol.) them. Hyperpolarization of PIC is propagated to SMCs (pale blue cell) via gap junctions (GJ). Hyperpolarization of SMCs reduces the open probability of L-type Ca2+ channels (L-VDCC) and decreases intracellular [Ca2+], leading to relaxation of SMCs. ICC (pale pink cell) do not seem to be involved in this pathway.
